serine protease 7
KEGG ortholog K24132
Symbol: Sp7
EC: 3.4.21.-

Functional classification
KEGG Orthology (KO) > Brite Hierarchies > Protein families: metabolism > Peptidases and inhibitors
Enzymes > 3. Hydrolases > 3.4  Acting on peptide bonds (peptidases) > 3.4.21  Serine endopeptidases > 3.4.21.-
Peptidases and inhibitors > Serine peptidases > Family S1: chymotrypsin family

Genes in model organisms
Drosophila melanogaster (fruit fly): Sp7, CG9733

References
Castillejo-Lopez C and Hacker U. The serine protease Sp7 is expressed in blood cells and regulates the melanization reaction in Drosophila. Biochem Biophys Res Commun 338:1075-82 (2005) doi:10.1016/j.bbrc.2005.10.042
